# UBTF
Type: protein
Organism: Homo sapiens
Identifier: P17480
Protein name: Nucleolar transcription factor 1

Curated causal relations that act on it:
1. SL1 complex (complex: TBP, TAF1C, TAF1A, TAF1B, TAF1D) up-regulates the activity of UBTF by binding.
  Evidence (PMID 15970593; Homo sapiens): Therefore, we propose that SL1 directs PIC formation, functioning in core promoter binding, RNA polymerase I recruitment, and UBF stabilization and that SL1-promoter complex formation is a necessary prerequisite to the assembly of functional and stable PICs that include the UBF activator in mammalian cells.
2. CDK2 (Cyclin-dependent kinase 2) up-regulates the activity of UBTF by phosphorylation at Ser389 (INKKQATsPASKKPA); acting in CyclinE/CDK2.
  Evidence (PMID 11698641; Mus musculus, NIH-3T3 cell): Phosphorylation of ubf at serine 388 is required for interaction with rna polymerase i and activation of rdna transcription. After g(1) progression ubf is phosphorylated at serine 388 by cdk2/cyclin e and cdk2/cyclin a. Conversion of serine 388 to glycine abolishes ubf activity
3. CyclinA2/CDK2 (complex: CCNA2, CDK2) up-regulates UBTF by phosphorylation at Ser389 (INKKQATsPASKKPA).
  Evidence (PMID 11698641; Homo sapiens): Phosphorylation of ubf at serine 388 is required for interaction with rna polymerase i and activation of rdna transcription. After g(1) progression ubf is phosphorylated at serine 388 by cdk2/cyclin e and cdk2/cyclin a. Conversion of serine 388 to glycine abolishes ubf activity
4. CyclinD/CDK4 (complex: CDK4, CCND1) up-regulates the activity of UBTF by phosphorylation at Ser484 (ERGKLPEsPKRAEEI).
  Evidence (PMID 10202152; Mus musculus, NIH-3T3 cell): We have identified Ser484 as a direct target for cyclin-dependent kinase 4 (cdk4)-cyclin D1- and cdk2-cyclin E-directed phosphorylation. Mutation of Ser484 impairs rDNA transcription in vivo and in vitro.
5. CyclinE/CDK2 (complex: CCNE2, CDK2) up-regulates the activity of UBTF by phosphorylation at Ser484 (ERGKLPEsPKRAEEI).
  Evidence (PMID 10202152; Mus musculus, NIH-3T3 cell): We have identified Ser484 as a direct target for cyclin-dependent kinase 4 (cdk4)-cyclin D1- and cdk2-cyclin E-directed phosphorylation. Mutation of Ser484 impairs rDNA transcription in vivo and in vitro.
6. CyclinE/CDK2 (complex: CCNE2, CDK2) up-regulates UBTF by phosphorylation at Ser389 (INKKQATsPASKKPA).
  Evidence (PMID 11698641; Homo sapiens): Phosphorylation of ubf at serine 388 is required for interaction with rna polymerase i and activation of rdna transcription. After g(1) progression ubf is phosphorylated at serine 388 by cdk2/cyclin e and cdk2/cyclin a. Conversion of serine 388 to glycine abolishes ubf activity
7. MYC (Myc proto-oncogene protein) increases the expression of UBTF by transcriptional regulation.
  Evidence (PMID 15282543; Homo sapiens, granulocyte): MAD1 and c-MYC regulate UBF and rDNA transcription during granulocyte differentiation MAD1 repressed and c-MYC activated rDNA transcription in nuclear run-on assays. Repression of rDNA transcription by MAD1 was associated with its ability to interact directly with the promoter of upstream binding factor (UBF), an rDNA regulatory factor. Conversely, c-MYC activated transcription from the UBF promoter.
8. PHF6 (PHD finger protein 6) down-regulates UBTF by binding.
  Evidence (PMID 23229552; Homo sapiens, leukemia cell): We demonstrate that phf6 is a nucleolus, ribosomal rna promoter-associated protein. Phf6 directly interacts with upstream binding factor (ubf) through its phd1 domain and suppresses ribosomal rna (rrna) transcription by affecting the protein level of ubf
9. RB1 (Retinoblastoma-associated protein) down-regulates the activity of UBTF by binding.
  Evidence (PMID 7877691; in vitro): Activity of RNA polymerase I transcription factor UBF blocked by Rb gene product
10. ERK1/2 (protein family: MAPK3, MAPK1) down-regulates UBTF by phosphorylation.
  Evidence (PMID 11741541; Homo sapiens; inferred from 70% family members): Erk1/2 was found to phosphorylate the architectural transcription factor ubf at amino acids 117 and 201 within hmg boxes 1 and 2, preventing their interaction with dna
11. Gbeta (protein family: GNB5, GNB3, GNB1, GNB2, GNB4) down-regulates UBTF by phosphorylation.
  Evidence (PMID 11741541; Homo sapiens; inferred from 70% family members): Erk1/2 was found to phosphorylate the architectural transcription factor ubf at amino acids 117 and 201 within hmg boxes 1 and 2, preventing their interaction with dna
12. MAPK1 (Mitogen-activated protein kinase 1) down-regulates UBTF by phosphorylation at Thr201 (DIPEKPKtPQQLWYT), Thr117 (DFPKKPLtPYFRFFM).
  Evidence (PMID 11741541; Homo sapiens): Erk1/2 was found to phosphorylate the architectural transcription factor ubf at amino acids 117 and 201 within hmg boxes 1 and 2, preventing their interaction with dna
13. MAPK3 (Mitogen-activated protein kinase 3) down-regulates UBTF by phosphorylation at Thr117 (DFPKKPLtPYFRFFM), Thr201 (DIPEKPKtPQQLWYT).
  Evidence (PMID 11741541; Homo sapiens): Erk1/2 was found to phosphorylate the architectural transcription factor ubf at amino acids 117 and 201 within hmg boxes 1 and 2, preventing their interaction with dna
14. MXD1 (Max dimerization protein 1) represses the expression of UBTF by transcriptional regulation.
  Evidence (PMID 15282543; Homo sapiens, granulocyte): MAD1 and c-MYC regulate UBF and rDNA transcription during granulocyte differentiation MAD1 repressed and c-MYC activated rDNA transcription in nuclear run-on assays. Repression of rDNA transcription by MAD1 was associated with its ability to interact directly with the promoter of upstream binding factor (UBF), an rDNA regulatory factor. Conversely, c-MYC activated transcription from the UBF promoter.